DMRTA2 (DMRT like family A2)
Homo sapiens, CollecTRI2

Regulator class: DNA-binding transcription factor
Content: signed links from curated resources and from text mining of abstracts (ExTRI2); counts in brackets are statements of an increase or a decrease

Activated targets (1):
- DMRT3 (doublesex and mab-3 related transcription factor 3): ExTRI2; PMID 28031177

Repressed targets (2):
- GSX2 (GS homeobox 2): ExTRI2; PMID 30143575
- PAX6 (paired box 6): ExTRI2; PMID 29025924

Targets with no sign in the literature, given a positive sign by the database's default rules (5):
- HES1 (hes family bHLH transcription factor 1): ExTRI2; PMID 28655839
- NEUROG1 (neurogenin 1): NTNU Curated; PMID 22023386
- NEUROG2 (neurogenin 2): ExTRI2; PMID 29025924
- PTPRC (protein tyrosine phosphatase receptor type C): ExTRI2; PMID 35796437
- SPAG9 (sperm associated antigen 9): ExTRI2; PMID 35796437
